Reaction: curacin B [side 1] + H(+) [side 1] + ADP [side 1] + phosphate [side 1] = curacin B [side 2] + ATP [side 1] + H2O [side 1]
Mass and charge balanced. Transport between compartments.
Compounds:
- curacin B (MNXM1371788; metacycM:CPD-10377), C23H35NOS, charge 0, SMILES C=CC[C@@H](CC/C(C)=C/C=C\CC/C=C\[C@@H]1CSC([C@@H]2C[C@@H]2C)=N1)OC
- H(+) (MNXM1; mnx:PROTON), H, charge 1, SMILES [H+]
- ADP (MNXM40333; chebi:456216), C10H12N5O10P2, charge -3, SMILES NC1=NC=NC2=C1N=CN2[C@@H]1O[C@H](COP(=O)([O-])OP(=O)([O-])[O-])[C@@H](O)[C@H]1O
- phosphate (MNXM9; chebi:43474), HO4P, charge -2, SMILES [H]OP(=O)([O-])[O-]
- ATP (MNXM3; chebi:30616), C10H12N5O13P3, charge -4, SMILES NC1=NC=NC2=C1N=CN2[C@@H]1O[C@H](COP(=O)([O-])OP(=O)([O-])OP(=O)([O-])[O-])[C@@H](O)[C@H]1O
- H2O (WATER; mnx:WATER), H2O, charge 0, SMILES [H]O[H]

The same reaction in each source database:
- ModelSEED: H2O [inside] + ATP [inside] + curacin B [outside] = ADP [inside] + Phosphate [inside] + H+ [inside] + curacin B [inside]

Names: oligopeptide-transporting ATPase; 3.6.3.23-RXN.ce.metaexp.CPD-10377_CPD-10377; ATP phosphohydrolase (oligopeptide-importing); oligopeptide permease
EC numbers: 3.6.3.23 (Transferred entry: 7.4.2.6)
Source identifiers: ModelSEED rxn18600
MetaNetX MNXR174913
